FAM181A-AS1 (Homo sapiens): relations recorded in Comparative Toxicogenomics Database

FAM181A-AS1 is affected by (+)-catechin [PMID 24763279]; Arsenic [PMID 25304211]; aflatoxin B1 [PMID 27153756]; propofol [PMID 35238236]; valproic acid [PMID 29154799].